Illustrates a Nasotracheal Intubation (NTI) algorithm including the 3 initial approaches and a decision making tree for the “routine NTI” (RNTI) pathway (modified from Backman S et al
Refining the Clinical Pathway for Nasotracheal Intubation: An Updated Decision Making Algorithm. Mahesh Desilva, et al. J Clin Med. 2025 Nov;14(21). PMC12610429, F1

Illustrates a Nasotracheal Intubation (NTI) algorithm including the 3 initial approaches and a decision making tree for the “routine NTI” (RNTI) pathway (modified from Backman S et al. and reproduced with permission) [5,6]. NTI = Nasotracheal Intubation; OTl = Orotracheal Intubation; OETT = Oral Endotracheal Tube; FIS = Flexible intubation Scope; AEC = Airway Exchange Catheter; VL = Videolaryngoscope; NETT = Nasal Endotracheal Tube
